# Apoptosis regulator BAX (BAX, UniProt Q07812)

Organism: Homo sapiens

## Regulation
Apoptosis regulator BAX inhibits (-) Apoptosis regulator Bcl-2
Apoptosis regulator BAX activates (+) Apoptosis regulator BAX

## Function
Plays a role in the mitochondrial apoptotic process. Under normal conditions, BAX is largely cytosolic via constant retrotranslocation from mitochondria to the cytosol mediated by BCL2L1/Bcl-xL, which avoids accumulation of toxic BAX levels at the mitochondrial outer membrane (MOM) (PubMed:21458670). Under stress conditions, undergoes a conformation change that causes translocation to the mitochondrion membrane, leading to the release of cytochrome c that then triggers apoptosis. Promotes activation of CASP3, and thereby apoptosis.